# miR-139-5p

Organism: Homo sapiens
Source: miRTarBase
Content: experimentally tested microRNA to target interactions; genes are those of the organism named

Repressed targets with strong evidence (1):
- TOP2A (DNA topoisomerase II alpha): Luciferase reporter assay, Western blotting, Microarray, qRT-PCR, Immunoprecipitaion (IP), Immunohistochemistry (IHC), ChIP-seq (site ACUGUA); PMID 38008711
